Reaction: 2-Naphtylmethylsuccinic acid + Succinyl-CoA <=> Naphthyl-2-methyl-succinyl-CoA + Succinate
KEGG reaction R06904

[Equation]
2-Naphtylmethylsuccinic acid + Succinyl-CoA <=> Naphthyl-2-methyl-succinyl-CoA + Succinate

[Compounds]
Succinate (C00042, C4H6O4)
Succinyl-CoA (C00091, C25H40N7O19P3S)
2-Naphtylmethylsuccinic acid (C14115, C15H14O4)
Naphthyl-2-methyl-succinyl-CoA (C14116, C36H48N7O19P3S)

[Substrate-product pairs]
Succinate / Succinyl-CoA (RC00014)
2-Naphtylmethylsuccinic acid / Naphthyl-2-methyl-succinyl-CoA (RC00137)

[Pathways]
Naphthalene degradation (map00626)
Microbial metabolism in diverse environments (map01120)
Degradation of aromatic compounds (map01220)

[Enzymes]
(EC 2.8.3.-)

[Orthologs]
naphthyl-2-methylsuccinate CoA transferase subunit (bnsE, K15569)
naphthyl-2-methylsuccinate CoA transferase subunit (bnsF, K15570)

[Comment]
succinyl-CoA:naphthyl-2-methyl-succinyl-CoA transferase
